BesD, Non-heme halogenase (MITE MITE0000547; uniprot G8XHD5, genpept AEW98881.1)

Organism: Streptantibioticus cattleyicolor (strain ATCC 35852 / DSM 46488 / JCM 4925 / NBRC 14057 / NRRL 8057) (Streptomyces cattleya)
Cofactors: a-Ketoglutaric acid, Fe
Lysine chlorination at the γ-carbon to produce 4-Cl-lysine. Cross-reference to MIBiG entry BGC0001994 cannot be established since the latter refers to a RefSeq ID.

Reaction 1: halogenation. Chlorination at the C4 position of L-lysine by BesD.
  [NH3+]CCCCC([NH3+])C(=O)[O-] => [NH3+]CCC(Cl)CC([NH3+])C(=O)[O-] (BesD catalyses the conversion of L-lysine into 4-chloro-L-lysine.) [intermediate]
  reaction SMARTS: [#7:1]-[#6:2]-[#6:3]-[#6:4]-[#6:5]-[#6:6](-[#6:8](-[#8:10])=[#8:9])-[#7:7]>>[#7:1]-[#6:2]-[#6:3]-[#6:4](-[#6:5]-[#6:6](-[#6:8](-[#8:10])=[#8:9])-[#7:7])-[Cl]
  Rhea 59884
  evidence: Heterologous expression, In vitro assay; doi:10.1038/s41589-019-0355-x, doi:10.1038/s41586-019-1020-y

References: doi:10.1038/s41589-019-0355-x, doi:10.1038/s41586-019-1020-y